Organism: Homo sapiens

Receptors in cell-cell communication lists:
- [this ligand] (Protocadherin beta-9): listed by CellChatDB v2; PCDH signalling; cell-cell contact; PMID 35253643, 32694982

Ligand: PCDHB9
Protein name: Protocadherin beta-9